RHEA:72671: 6-hydroxyphenazine-1-carboxylate + NADH + O2 + 2 H(+) = 1,6-dihydroxyphenazine + CO2 + NAD(+) + H2O

Participants:
- 6-hydroxyphenazine-1-carboxylate: CHEBI:192496; formula C13H7N2O3, charge -1; SMILES O=C([O-])c1cccc2nc3c(O)cccc3nc12
- NADH [NADH(2−)]: CHEBI:57945; formula C21H27N7O14P2, charge -2; SMILES NC(=O)C1=CN([C@@H]2O[C@H](COP(=O)([O-])OP(=O)([O-])OC[C@H]3O[C@@H](n4cnc5c(N)ncnc54)[C@H](O)[C@@H]3O)[C@@H](O)[C@H]2O)C=CC1
- O2 [dioxygen]: CHEBI:15379; formula O2, charge 0; SMILES O=O
- 2 x H(+) [hydron]: CHEBI:15378; formula H, charge 1; SMILES [H+]
- 1,6-dihydroxyphenazine: CHEBI:192365; formula C12H8N2O2, charge 0; SMILES Oc1cccc2nc3c(O)cccc3nc12
- CO2 [carbon dioxide]: CHEBI:16526; formula CO2, charge 0; SMILES O=C=O
- NAD(+) [NAD(1−)]: CHEBI:57540; formula C21H26N7O14P2, charge -1; SMILES NC(=O)c1ccc[n+]([C@@H]2O[C@H](COP(=O)([O-])OP(=O)([O-])OC[C@H]3O[C@@H](n4cnc5c(N)ncnc54)[C@H](O)[C@@H]3O)[C@@H](O)[C@H]2O)c1
- H2O [water]: CHEBI:15377; formula H2O, charge 0; SMILES O
Reaction SMILES (left to right): O=C([O-])C1=C2N=C3C=CC=C(O)C3=NC2=CC=C1.NC(=O)C1=CN([C@@H]2O[C@H](COP(=O)([O-])OP(=O)([O-])OC[C@H]3O[C@@H](N4C=NC5=C4N=CN=C5N)[C@H](O)[C@@H]3O)[C@@H](O)[C@H]2O)C=CC1.O=O.[H+].[H+]>>OC1=CC=CC2=C1/N=C1/C=CC=C(O)/C1=N/2.O=C=O.NC(=O)C1=CC=C[N+]([C@@H]2O[C@H](COP(=O)([O-])OP(=O)([O-])OC[C@H]3O[C@@H](N4C=NC5=C4N=CN=C5N)[C@H](O)[C@@H]3O)[C@@H](O)[C@H]2O)=C1.[H]O[H]
Status: approved, chemically balanced.

Enzymes curated in Swiss-Prot (1 proteins, 1 organisms):
- Lysobacter antibioticus: phzS, Phenazine 1,6-dicarboxylic acid hydroxylase PhzS (A0A172J1S0; physiological direction left-to-right; experimental; PMID:27145204)

Literature: PMID:27145204
